Possible Homo sapiens genes, matched automatically to the figure's text: AKT2, SLTM, PIK3CG, PIK3R4, ERBB3, IGF1R, EGFR, AKT1, PIK3R5, PIK3R3, ERBB2, AKT3, SART3, PIK3CA, PIK3CD, PIK3CB, PIK3R6

Caption: Upregulation of HER3 and resistance to anti-HER2 therapies. The kinase dead HER3 receptor, but not EGFR or HER2, can couple directly to p85, the regulatory subunit to PI3K. HER2/HER3 heterodimers are the most potent signaling complexes of the HER receptor network. Upon inhibition of HER2 and PI3K (as with lapatinib in figure), tumor cells upregulate expression of the HER3 protein. Other tyrosine kinases such as MET, FGFR2, Src, and EGFR present in HER2+ cancer cells can then phosphorylate tyrosines in the C-terminus of HER3 which, in turn, couples to p85 to partially maintain PI3K active and thus limiting the anti-tumor effect of HER2 inhibitors. Alternatively, the cell can use other receptor networks, i.e., IGF-IR to activate the PI3K/Akt survival pathway.
Paper: New strategies in HER2-overexpressing breast cancer: Many combinations of targeted drugs available. Vandana Abramson, et al. Clin Cancer Res. ;17(5):952-958. PMC3761872, Figure 1
Pathway figure: Upregulation of HER3 and resistance to anti-HER2 therapies
